Curated chemical-gene interactions, Comparative Toxicogenomics Database (part 8 of 14)
Organism: Mus musculus

- [the compound co-treated with PPARA] results in decreased expression of HP mRNA (PMID 20813756)
- PPARA protein promotes the reaction [the compound results in increased expression of HPGD mRNA] (PMID 20059764)
- PPARA protein promotes the reaction [the compound results in increased expression of HPRT1 mRNA] (PMID 20059764)
- [the compound co-treated with PPARA] results in decreased expression of HPX mRNA (PMID 20813756)
- [the compound co-treated with PPARA] results in increased expression of HR mRNA (PMID 20813756)
- [the compound co-treated with PPARA] results in decreased expression of HRG mRNA (PMID 20813756)
- [the compound binds to and results in increased activity of PPARA protein] which results in decreased expression of HS3ST5 mRNA (PMID 19710929)
- [the compound co-treated with PPARA] results in decreased expression of HSD11B1 mRNA (PMID 20813756)
- PPARA protein promotes the reaction [the compound results in decreased expression of HSD11B1 mRNA] (PMID 20059764)
- PPARA protein promotes the reaction [the compound results in increased expression of HSD17B10 mRNA] (PMID 18467677, 20059764)
- [the compound binds to and results in increased activity of PPARA protein] which results in increased expression of HSD17B11 mRNA (PMID 19710929)
- PPARA protein promotes the reaction [the compound results in increased expression of HSD17B12 mRNA] (PMID 17950772, 20059764)
- PPARA protein affects the reaction [the compound results in increased expression of HSD17B4 mRNA] (PMID 15777286)
- PPARA protein promotes the reaction [the compound results in decreased expression of HSD17B4 mRNA] (PMID 19850644)
- PPARA protein promotes the reaction [the compound results in increased expression of HSD17B4 mRNA] (PMID 18467677, 20059764)
- [the compound binds to and results in increased activity of PPARA protein] which results in decreased expression of HSD3B1 mRNA (PMID 19710929)
- [the compound co-treated with PPARA] results in decreased expression of HSD3B2 mRNA (PMID 20813756)
- PPARA protein promotes the reaction [the compound results in decreased expression of HSD3B2 mRNA] (PMID 20059764)
- [the compound co-treated with PPARA] results in decreased expression of HSD3B5 mRNA (PMID 20813756)
- PPARA protein promotes the reaction [the compound results in decreased expression of HSD3B5 mRNA] (PMID 20059764)
- PPARA protein affects the reaction [the compound results in increased expression of HSP90AA1 mRNA] (PMID 20059764, 21318169)
- PPARA protein promotes the reaction [the compound results in increased expression of HSP90AA1 protein] (PMID 20059764)
- PPARA protein affects the reaction [the compound results in decreased expression of HSP90B1 mRNA] (PMID 21318169)
- PPARA protein affects the reaction [the compound results in decreased expression of HSPA13 mRNA] (PMID 21318169)
- PPARA protein affects the reaction [the compound results in increased expression of HSPA14 mRNA] (PMID 21318169)
- NCF1 protein promotes the reaction [the compound results in decreased expression of HSPA1A mRNA] (PMID 17950772)
- PPARA protein affects the reaction [the compound results in increased expression of HSPA1A mRNA] (PMID 21318169)
- PPARA protein affects the reaction [the compound results in increased expression of HSPA1B mRNA] (PMID 21318169)
- PPARA protein promotes the reaction [the compound results in decreased expression of HSPA1B mRNA] (PMID 19850644)
- PPARA protein promotes the reaction [the compound results in increased expression of HSPA1B mRNA] (PMID 20059764)
- [the compound binds to and results in increased activity of PPARA protein] which results in increased expression of HSPA2 mRNA (PMID 19710929)
- [the compound binds to and results in increased activity of PPARA protein] which results in increased expression of HSPA4 mRNA (PMID 19710929)
- PPARA protein affects the reaction [the compound results in increased expression of HSPA4L mRNA] (PMID 21318169)
- PPARA protein promotes the reaction [the compound results in increased expression of HSPA4L mRNA] (PMID 20059764)
- PPARA protein affects the reaction [the compound results in decreased expression of HSPA5 mRNA] (PMID 21318169)
- PPARA protein affects the reaction [the compound results in increased expression of HSPA8 mRNA] (PMID 21318169)
- PPARA protein affects the reaction [the compound results in increased expression of HSPA9 mRNA] (PMID 21318169)
- PPARA protein affects the reaction [the compound results in increased expression of HSPB1 mRNA] (PMID 21318169)
- [the compound binds to and results in increased activity of PPARA protein] which results in increased expression of HSPB6 mRNA (PMID 19710929)
- PPARA protein affects the reaction [the compound results in increased expression of HSPB6 mRNA] (PMID 21318169)
- PPARA protein affects the reaction [the compound results in increased expression of HSPD1 mRNA] (PMID 21318169)
- PPARA protein affects the reaction [the compound results in increased expression of HSPE1 mRNA] (PMID 21318169)
- PPARA protein affects the reaction [the compound results in increased expression of HSPH1 mRNA] (PMID 20059764, 21318169)
- PPARA protein promotes the reaction [the compound results in increased expression of HSPH1 protein] (PMID 20059764)
- PPARA protein promotes the reaction [the compound results in increased expression of HTATIP2 mRNA] (PMID 17950772)
- NCF1 protein promotes the reaction [the compound results in decreased expression of HTR6 mRNA] (PMID 17950772)
- [the compound binds to and results in increased activity of PPARA protein] which results in increased expression of HYAL1 mRNA (PMID 19710929)
- [the compound binds to and results in increased activity of PPARA protein] which results in increased expression of HYAL2 mRNA (PMID 19710929)
- [the compound binds to and results in increased activity of PPARA protein] which results in increased expression of HYCC1 mRNA (PMID 19710929)
- PPARA protein affects the reaction [the compound results in decreased expression of HYOU1 mRNA] (PMID 21318169)
- [the compound binds to and results in increased activity of PPARA protein] which results in decreased expression of ICAM1 mRNA (PMID 19710929)
- the compound inhibits the reaction [Cisplatin results in increased expression of ICAM1 mRNA] (PMID 15814532)
- the compound inhibits the reaction [Lipopolysaccharides results in increased expression of ICAM1 mRNA] (PMID 21300114)
- PPARA protein promotes the reaction [the compound results in decreased expression of ICOS mRNA] (PMID 17950772)
- PPARA protein promotes the reaction [the compound results in decreased expression of ID2 mRNA] (PMID 20059764)
- PPARA protein affects the reaction [the compound results in increased expression of IDH2 mRNA] (PMID 21318169)
- PPARA protein promotes the reaction [the compound results in increased expression of IDI1 mRNA] (PMID 18467677)
- NCF1 protein promotes the reaction [the compound results in decreased expression of IDO1 mRNA] (PMID 17950772)
- [the compound binds to and results in increased activity of PPARA protein] which results in decreased expression of IDO2 mRNA (PMID 19710929)
- [the compound binds to and results in increased activity of PPARA protein] which results in decreased expression of IFI27 mRNA (PMID 19710929)
- [the compound co-treated with PPARA] results in decreased expression of IFI47 mRNA (PMID 20813756)
- PPARA protein affects the reaction [the compound results in decreased expression of IFI47 mRNA] (PMID 17321000)
- PPARA protein promotes the reaction [the compound results in decreased expression of IFITM3 mRNA] (PMID 17950772)
- [the compound co-treated with PPARA] results in decreased expression of IFITM7 mRNA (PMID 20813756)
- [Picryl Chloride co-treated with the compound] results in decreased expression of IFNG protein (PMID 17371993)
- the compound inhibits the reaction [Cisplatin results in increased expression of IFNG mRNA] (PMID 15814532)
- PPARA protein affects the reaction [[Picryl Chloride co-treated with the compound] results in decreased expression of IFNG protein] (PMID 17371993)
- [the compound binds to and results in increased activity of PPARA protein] which results in increased expression of IFRD2 mRNA (PMID 19710929)
- [the compound co-treated with PPARA] results in increased expression of IGDCC4 mRNA (PMID 20813756)
- [the compound co-treated with PPARA] results in decreased expression of IGF1 mRNA (PMID 20813756)
- PPARA protein affects the reaction [the compound results in decreased expression of IGF1 mRNA] (PMID 16221962)
- [the compound binds to and results in increased activity of PPARA protein] which results in increased expression of IGF2BP2 mRNA (PMID 19710929)
- [the compound binds to and results in increased activity of PPARA protein] which results in increased expression of IGF2R mRNA (PMID 19710929)
- [the compound binds to and results in increased activity of PPARA protein] which results in increased expression of IGFALS mRNA (PMID 19710929)
- [the compound co-treated with PPARA] results in decreased expression of IGFALS mRNA (PMID 20813756)
- PPARA protein affects the reaction [the compound results in decreased expression of IGFALS mRNA] (PMID 16221962)
- PPARA protein promotes the reaction [the compound results in decreased expression of IGFALS mRNA] (PMID 20059764)
- [the compound binds to and results in increased activity of PPARA protein] which results in decreased expression of IGFBP1 mRNA (PMID 19710929)
- [the compound binds to and results in increased activity of PPARA protein] which results in increased expression of IGFBP2 mRNA (PMID 19710929)
- [the compound co-treated with PPARA] results in decreased expression of IGFBP4 mRNA (PMID 20813756)
- PPARA protein promotes the reaction [the compound results in decreased expression of IGFBP4 mRNA] (PMID 20059764)
- PPARA protein promotes the reaction [the compound results in decreased expression of IGFBP5 mRNA] (PMID 20059764)
- [the compound binds to and results in increased activity of PPARA protein] which results in increased expression of IGSF11 mRNA (PMID 19710929)
- PPARA protein affects the reaction [the compound results in decreased expression of IGTP mRNA] (PMID 17321000)
- [the compound binds to and results in increased activity of PPARA protein] which results in decreased expression of IKBKE mRNA (PMID 19710929)
- [Picryl Chloride co-treated with the compound] results in decreased expression of IL10 protein (PMID 17371993)
- PPARA protein affects the reaction [[Picryl Chloride co-treated with the compound] results in decreased expression of IL10 protein] (PMID 17371993)
- [Picryl Chloride co-treated with the compound] results in decreased expression of IL12B protein (PMID 17371993)
- the compound inhibits the reaction [Lipopolysaccharides results in increased secretion of IL12B protein] (PMID 15968640)
- PPARA protein affects the reaction [[Picryl Chloride co-treated with the compound] results in decreased expression of IL12B protein] (PMID 17371993)
- NCF1 protein promotes the reaction [the compound results in decreased expression of IL12RB1 mRNA] (PMID 17950772)
- [the compound binds to and results in increased activity of PPARA protein] which results in increased expression of IL17A mRNA (PMID 19710929)
- [the compound binds to and results in increased activity of PPARA protein] which results in decreased expression of IL17RB mRNA (PMID 19710929)
- [the compound co-treated with PPARA] results in decreased expression of IL18 mRNA (PMID 20813756)
- PPARA protein affects the reaction [the compound results in decreased expression of IL18 mRNA] (PMID 17321000)
- [the compound binds to and results in increased activity of PPARA protein] which results in decreased expression of IL18BP mRNA (PMID 19710929)
- [Picryl Chloride co-treated with the compound] results in decreased expression of IL1B protein (PMID 17371993)
- the compound inhibits the reaction [Bleomycin results in increased expression of IL1B protein] (PMID 16317386)
- the compound inhibits the reaction [Lipopolysaccharides results in increased expression of IL1B mRNA] (PMID 21300114)
- the compound inhibits the reaction [Lipopolysaccharides results in increased secretion of IL1B protein] (PMID 15968640)
- PPARA protein affects the reaction [[Picryl Chloride co-treated with the compound] results in decreased expression of IL1B protein] (PMID 17371993)
- RXRA protein promotes the reaction [the compound results in increased expression of IL1B mRNA] (PMID 19176532)
- [the compound co-treated with PPARA] results in decreased expression of IL1RAP mRNA (PMID 20813756)
- PPARA protein affects the reaction [the compound results in decreased expression of IL1RAP mRNA] (PMID 17321000)
- [the compound co-treated with PPARA] results in increased expression of IL1RN mRNA (PMID 20813756)
- the compound promotes the reaction [PPARA protein binds to IL1RN protein] (PMID 17321000)
- the compound promotes the reaction [[PPARA protein co-treated with RXRA protein] results in increased expression of IL1RN mRNA] (PMID 17321000)
- PPARA protein affects the reaction [the compound results in increased expression of IL1RN mRNA] (PMID 17321000)
- PPARA protein affects the reaction [the compound results in increased expression of IL1RN protein] (PMID 17321000)
- PPARA protein promotes the reaction [the compound results in increased expression of IL1RN mRNA] (PMID 20059764)
- NCF1 protein promotes the reaction [the compound results in decreased expression of IL2RB mRNA] (PMID 17950772)
- [the compound binds to and results in increased activity of PPARA protein] which results in decreased expression of IL2RG mRNA (PMID 19710929)
- [the compound binds to and results in increased activity of PPARA protein] which results in decreased expression of IL33 mRNA (PMID 19710929)
- [the compound binds to and results in increased activity of PPARA protein] which results in decreased expression of IL34 mRNA (PMID 19710929)
- NCF1 protein promotes the reaction [the compound results in decreased expression of IL36B mRNA] (PMID 17950772)
- PPARA protein promotes the reaction [the compound results in decreased expression of IL36B mRNA] (PMID 17950772)
- [Picryl Chloride co-treated with the compound] results in decreased expression of IL4 protein (PMID 17371993)
- PPARA protein affects the reaction [[Picryl Chloride co-treated with the compound] results in decreased expression of IL4 protein] (PMID 17371993)
- the compound inhibits the reaction [Cisplatin results in increased expression of IL6 mRNA] (PMID 15814532)
- the compound inhibits the reaction [Lipopolysaccharides results in increased expression of IL6 mRNA] (PMID 21300114)
- PPARA protein affects the reaction [the compound results in decreased expression of IL6R mRNA] (PMID 17321000)
- [the compound binds to and results in increased activity of PPARA protein] which results in decreased expression of IL9 mRNA (PMID 19710929)
- PPARA protein promotes the reaction [the compound results in increased expression of IMPACT mRNA] (PMID 17950772)
- [the compound binds to and results in increased activity of PPARA protein] which results in increased expression of IMPDH1 mRNA (PMID 19710929)
- PPARA protein promotes the reaction [the compound results in increased expression of INCENP mRNA] (PMID 17950772)
- [the compound binds to and results in increased activity of PPARA protein] which results in decreased expression of ING3 mRNA (PMID 19710929)
- [the compound co-treated with PPARA] results in decreased expression of INHBA mRNA (PMID 20813756)
- [the compound binds to and results in increased activity of PPARA protein] which results in increased expression of INHBE mRNA (PMID 19710929)
- PPARA protein promotes the reaction [the compound results in increased expression of INMT mRNA] (PMID 20059764)
- [the compound binds to and results in increased activity of PPARA protein] which results in increased expression of INPP1 mRNA (PMID 19710929)
- [the compound binds to and results in increased activity of PPARA protein] which results in decreased expression of INPP5F mRNA (PMID 19710929)
- [the compound binds to and results in increased activity of PPARA protein] which results in increased expression of INPPL1 mRNA (PMID 19710929)
- [the compound binds to and results in increased activity of PPARA protein] which results in decreased expression of INTS6L mRNA (PMID 19710929)
- [the compound binds to and results in increased activity of PPARA protein] which results in decreased expression of IPMK mRNA (PMID 19710929)
- [the compound binds to and results in increased activity of PPARA protein] which results in decreased expression of IPO11 mRNA (PMID 19710929)
- [the compound binds to and results in increased activity of PPARA protein] which results in decreased expression of IPPK mRNA (PMID 19710929)
- [the compound co-treated with PPARA] results in increased expression of IQCA1 mRNA (PMID 20813756)
- [the compound binds to and results in increased activity of PPARA protein] which results in increased expression of IQCF1 mRNA (PMID 19710929)
- [the compound binds to and results in increased activity of PPARA protein] which results in increased expression of IQSEC1 mRNA (PMID 19710929)
- [the compound binds to and results in increased activity of PPARA protein] which results in decreased expression of IRAK3 mRNA (PMID 19710929)
- NCF1 protein promotes the reaction [the compound results in decreased expression of IRF2 mRNA] (PMID 17950772)
- [the compound binds to and results in increased activity of PPARA protein] which results in increased expression of IRF2BP2 mRNA (PMID 19710929)
- [the compound binds to and results in increased activity of PPARA protein] which results in decreased expression of IRF5 mRNA (PMID 19710929)
- PPARA protein promotes the reaction [the compound results in decreased expression of IRF5 mRNA] (PMID 20059764)
- PPARA protein promotes the reaction [the compound results in decreased expression of IRF7 mRNA] (PMID 20059764)
- NCF1 protein inhibits the reaction [the compound results in decreased expression of IRS4 mRNA] (PMID 17950772)
- [the compound binds to and results in increased activity of PPARA protein] which results in decreased expression of IRX3 mRNA (PMID 19710929)
- PPARA protein affects the reaction [the compound results in decreased expression of ITCH mRNA] (PMID 21318169)
- NCF1 protein inhibits the reaction [the compound results in decreased expression of ITGA3 mRNA] (PMID 17950772)
- PPARA protein promotes the reaction [the compound results in decreased expression of ITGA3 mRNA] (PMID 17950772)
- PPARA protein promotes the reaction [the compound results in decreased expression of ITGA7 mRNA] (PMID 20059764)
- NCF1 protein promotes the reaction [the compound results in decreased expression of ITGAV mRNA] (PMID 17950772)
- NCF1 protein promotes the reaction [the compound results in decreased expression of ITGB3 mRNA] (PMID 17950772)
- [the compound binds to and results in increased activity of PPARA protein] which results in decreased expression of ITGB7 mRNA (PMID 19710929)
- [the compound co-treated with PPARA] results in decreased expression of ITIH1 mRNA (PMID 20813756)
- [the compound binds to and results in increased activity of PPARA protein] which results in decreased expression of ITIH2 mRNA (PMID 19710929)
- [the compound co-treated with PPARA] results in decreased expression of ITIH4 mRNA (PMID 20813756)
- PPARA protein promotes the reaction [the compound results in decreased expression of ITIH4 mRNA] (PMID 20059764)
- [the compound binds to and results in increased activity of PPARA protein] which results in decreased expression of ITPR3 mRNA (PMID 19710929)
- [the compound binds to and results in increased activity of PPARA protein] which results in increased expression of ITSN2 mRNA (PMID 19710929)
- [the compound binds to and results in increased activity of PPARA protein] which results in increased expression of JAK3 mRNA (PMID 19710929)
- [the compound binds to and results in increased activity of PPARA protein] which results in increased expression of JMJD1C mRNA (PMID 19710929)
- [the compound binds to and results in increased activity of PPARA protein] which results in increased expression of JMJD6 mRNA (PMID 19710929)
- [the compound binds to and results in increased activity of PPARA protein] which results in increased expression of JUN mRNA (PMID 19710929)
- PPARA protein promotes the reaction [the compound results in increased expression of JUN mRNA] (PMID 18467677)
- 1-(5-Isoquinolinesulfonyl)-2-Methylpiperazine inhibits the reaction [the compound results in increased expression of JUNB mRNA] (PMID 8764118)
- [the compound binds to and results in increased activity of PPARA protein] which results in increased expression of KANK3 mRNA (PMID 19710929)
- [the compound binds to and results in increased activity of PPARA protein] which results in increased expression of KBTBD11 mRNA (PMID 19710929)
- [the compound binds to and results in increased activity of PPARA protein] which results in decreased expression of KBTBD3 mRNA (PMID 19710929)
- [the compound binds to and results in increased activity of PPARA protein] which results in decreased expression of KCNA7 mRNA (PMID 19710929)
- [the compound binds to and results in increased activity of PPARA protein] which results in decreased expression of KCTD11 mRNA (PMID 19710929)
- [the compound binds to and results in increased activity of PPARA protein] which results in increased expression of KCTD3 mRNA (PMID 19710929)
- [the compound binds to and results in increased activity of PPARA protein] which results in decreased expression of KDELR3 mRNA (PMID 19710929)
- [the compound binds to and results in increased activity of PPARA protein] which results in increased expression of KDM2A mRNA (PMID 19710929)
- PPARA protein affects the reaction [the compound results in increased expression of KDM2B mRNA] (PMID 21318169)
- [the compound binds to and results in increased activity of PPARA protein] which results in decreased expression of KDM3B mRNA (PMID 19710929)
- [the compound binds to and results in increased activity of PPARA protein] which results in decreased expression of KDM7A mRNA (PMID 19710929)
- [the compound binds to and results in increased activity of PPARA protein] which results in increased expression of KDM7A mRNA (PMID 19710929)
- PPARA protein promotes the reaction [the compound results in decreased expression of KDR mRNA] (PMID 20059764)
- [the compound co-treated with PPARA] results in decreased expression of KEG1 mRNA (PMID 20813756)
- [the compound co-treated with PPARA] results in decreased expression of KHK mRNA (PMID 20813756)
- [the compound binds to and results in increased activity of PPARA protein] which results in decreased expression of KIF14 mRNA (PMID 19710929)
- PPARA protein promotes the reaction [the compound results in increased expression of KIF20A mRNA] (PMID 17950772)
- [the compound co-treated with PPARA] results in increased expression of KIF20B mRNA (PMID 20813756)
- [the compound binds to and results in increased activity of PPARA protein] which results in decreased expression of KIF3C mRNA (PMID 19710929)
- [the compound binds to and results in increased activity of PPARA protein] which results in decreased expression of KIF5C mRNA (PMID 19710929)
- [the compound co-treated with PPARA] results in increased expression of KIRREL1 mRNA (PMID 20813756)
- [the compound binds to and results in increased activity of PPARA protein] which results in decreased expression of KLC3 mRNA (PMID 19710929)
- [the compound binds to and results in increased activity of PPARA protein] which results in decreased expression of KLF1 mRNA (PMID 19710929)
- [the compound binds to and results in increased activity of PPARA protein] which results in increased expression of KLF10 mRNA (PMID 19710929)
- [the compound binds to and results in increased activity of PPARA protein] which results in increased expression of KLF11 mRNA (PMID 19710929)
- [the compound binds to and results in increased activity of PPARA protein] which results in decreased expression of KLF12 mRNA (PMID 19710929)
- [the compound co-treated with PPARA] results in decreased expression of KLF12 mRNA (PMID 20813756)
- [the compound binds to and results in increased activity of PPARA protein] which results in decreased expression of KLF13 mRNA (PMID 19710929)
- [the compound binds to and results in increased activity of PPARA protein] which results in decreased expression of KLHDC8B mRNA (PMID 19710929)
- [the compound binds to and results in increased activity of PPARA protein] which results in decreased expression of KLHL11 mRNA (PMID 19710929)
- [the compound binds to and results in increased activity of PPARA protein] which results in decreased expression of KLHL14 mRNA (PMID 19710929)
- [the compound binds to and results in increased activity of PPARA protein] which results in decreased expression of KLHL24 mRNA (PMID 19710929)
- [the compound binds to and results in increased activity of PPARA protein] which results in decreased expression of KLHL25 mRNA (PMID 19710929)
- [the compound binds to and results in increased activity of PPARA protein] which results in decreased expression of KLHL32 mRNA (PMID 19710929)
- [the compound co-treated with PPARA] results in decreased expression of KLK1B21 mRNA (PMID 20813756)
- [the compound binds to and results in increased activity of PPARA protein] which results in increased expression of KLK1B24 mRNA (PMID 19710929)
- [the compound binds to and results in increased activity of PPARA protein] which results in decreased expression of KLKB1 mRNA (PMID 19710929)
- [the compound co-treated with PPARA] results in decreased expression of KNG1 mRNA (PMID 20813756)
- [the compound binds to and results in increased activity of PPARA protein] which results in decreased expression of KPNA6 mRNA (PMID 19710929)
- PPARA protein promotes the reaction [the compound results in decreased expression of KRT13 mRNA] (PMID 20059764)
- [the compound binds to and results in increased activity of PPARA protein] which results in decreased expression of KRT24 mRNA (PMID 19710929)
- PPARA protein promotes the reaction [the compound results in decreased expression of KRT4 mRNA] (PMID 20059764)
- [the compound binds to and results in increased activity of PPARA protein] which results in decreased expression of KRT75 mRNA (PMID 19710929)
- PPARA protein promotes the reaction [the compound results in increased expression of KRT8 mRNA] (PMID 20059764)
- [the compound binds to and results in increased activity of PPARA protein] which results in increased expression of KRTAP3-2 mRNA (PMID 19710929)
- [the compound binds to and results in increased activity of PPARA protein] which results in increased expression of KTI12 mRNA (PMID 19710929)
- [the compound binds to and results in increased activity of PPARA protein] which results in decreased expression of KYNU mRNA (PMID 19710929)
- PPARA protein promotes the reaction [the compound results in decreased expression of LAMA3 mRNA] (PMID 20059764)
- [the compound binds to and results in increased activity of PPARA protein] which results in increased expression of LAMB3 mRNA (PMID 19710929)
- PPARA protein promotes the reaction [the compound results in increased expression of LAMB3 mRNA] (PMID 20059764)
- [the compound binds to and results in increased activity of PPARA protein] which results in decreased expression of LANCL2 mRNA (PMID 19710929)
- [the compound binds to and results in increased activity of PPARA protein] which results in increased expression of LARP1 mRNA (PMID 19710929)
- [the compound binds to and results in increased activity of PPARA protein] which results in increased expression of LAS1L mRNA (PMID 19710929)
- [the compound binds to and results in increased activity of PPARA protein] which results in decreased expression of LBP mRNA (PMID 19710929)
- the compound inhibits the reaction [1-Naphthylisothiocyanate results in increased expression of LCN2 mRNA] (PMID 27853831)
- PPARA protein affects the reaction [the compound inhibits the reaction [1-Naphthylisothiocyanate results in increased expression of LCN2 mRNA]] (PMID 27853831)
- PPARA protein affects the reaction [the compound results in decreased expression of LCN2 mRNA] (PMID 17321000)
- PPARA protein promotes the reaction [the compound results in decreased expression of LCP1 mRNA] (PMID 20059764)
- [the compound binds to and results in increased activity of PPARA protein] which results in decreased expression of LDHB mRNA (PMID 19710929)
- PPARA protein promotes the reaction [the compound results in decreased expression of LECT2 mRNA] (PMID 20059764)
- [the compound binds to and results in increased activity of PPARA protein] which results in increased expression of LENG1 mRNA (PMID 19710929)
- [the compound binds to and results in increased activity of PPARA protein] which results in increased expression of LEO1 mRNA (PMID 19710929)
- the compound inhibits the reaction [Rosiglitazone results in increased expression of LEP protein] (PMID 16306350)
- [the compound binds to and results in increased activity of PPARA protein] which results in decreased expression of LGALS1 mRNA (PMID 19710929)
- [the compound binds to and results in increased activity of PPARA protein] which results in increased expression of LGALS4 mRNA (PMID 19710929)
- PPARA protein promotes the reaction [the compound results in increased expression of LGALS6 mRNA] (PMID 20059764)
- [the compound binds to and results in increased activity of PPARA protein] which results in decreased expression of LGI4 mRNA (PMID 19710929)
- [the compound co-treated with PPARA] results in decreased expression of LIFR mRNA (PMID 20813756)

Compound: pirinixic acid (MeSH C006253)
